Cilium organization enabled by pi4kb Drer
Organism: Danio rerio
Type: Gene Ontology causal activity model

Activities:
1. activity of pi4kb [PMID 34469896]
   is causally upstream of or within cilium organization [PMID 34469896]

2. activity of pi4kb [PMID 34469896]
   is causally upstream of or within pronephros structural organization [PMID 34469896]
Other statements:
- cilium organization
- molecular_function
- pi4kb
- pronephros structural organization

Gene products: pi4kb